SRSF10: pathway-derived functional interactions
Reactome functional interaction network. Organism: Homo sapiens.

- SRSF10 acts on [catalysis, same complex, shared input] ACIN1, AQR, BCAS2, BUD13, BUD31, C9ORF78, CACTIN, CASC3, CCAR1, CCDC12, CDC40, CDC5L, CHERP, CRNKL1, CTNNBL1, CWC15, CWC22, CWC25, CWC27, DDX41, DDX42, DDX46, DHX16, DHX35, DHX38, DHX8, DNAJC8, EIF4A3, FAM32A, FAM50A, GPATCH1, GPKOW, HSPA8, ISY1, LENG1, MAGOH, MAGOHB, MFAP1, NKAP, NSRP1, PHF5A, PLRG1, PNN, PPIE, PPIG, PPIL1, PPIL2, PPIL3, PPIL4, PPP1R8, PPWD1, PRCC, PRKRIP1, PRPF18, PRPF19, PRPF38A, PUF60, RBM17, RBM22, RBM5, RBM8A, RBMX2, RNF113A, RNPS1, SAP18, SDE2, SF3A1, SF3A2, SF3A3, SF3B1, SF3B2, SF3B3, SF3B4, SF3B5, SF3B6, SLU7, SMNDC1, SNIP1, SNRPA1, SNRPB2, SNRPN, SNW1, STEEP1, SYF2, TCERG1, U2SURP, UBL5, UPF3B, WBP4, WDR70, XAB2, YJU2, ZMAT2, ZNF830.
- SRSF10 acts on [catalysis, shared input] CWF19L2, GCFC2, TFIP11.
- SRSF10 acts on and is acted on by [catalysis, same complex, shared input] DHX15, PQBP1, SNRPB, SNRPD1, SNRPD2, SNRPD3, SNRPE, SNRPF, SNRPG, WBP11.
- SRSF10 is acted on by [expression control] E2F1, E2F4, E2F6, ETS1, MAX.
- SRSF10 is functionally linked, without direction, to [same complex, shared input] ALYREF, DDX23, DDX39B, DDX5, DHX9, EFTUD2, GTF2F1, GTF2F2, HTATSF1, IK, LSM2, LSM3, LSM4, LSM5, LSM6, LSM7, LSM8, LUC7L3, MTREX, NCBP1, NCBP2, POLR2A, POLR2B, POLR2C, POLR2D, POLR2E, POLR2F, POLR2G, POLR2H, POLR2I, POLR2J, POLR2K, POLR2L, PPIH, PRP4K, PRPF3, PRPF31, PRPF4, PRPF40A, PRPF6, PRPF8, RBM25, RBM39, RBM42, RBM7, SART1, SF1, SMU1, SNRNP200, SNRNP27, SNRNP40, SNRNP70, SNRPA, SNRPC, SNU13, SRRM1, SRRM2, SRRT, SUGP1, TXNL4A, U2AF1, U2AF1L4, U2AF2, USP39.